Reaction: 4-Hydroxyphenyl-4-hydroxybenzoate (MNXM10203) + H2O (WATER) = 4-hydroxybenzoate (MNXM164) + H(+) (MNXM1) + hydroquinone (MNXM376)
Mass and charge balanced.

The same reaction in each source database:
- KEGG: 4-Hydroxyphenyl-4-hydroxybenzoate + H2O <=> 4-Hydroxybenzoate + Hydroquinone
- ModelSEED: H2O + 4-Hydroxyphenyl-4-hydroxybenzoate = H+ + 4-Hydroxybenzoate + Quinol

Names: R09105
EC numbers: 3.1.1.-
Source identifiers: KEGG R09105, ModelSEED rxn15970
MetaNetX MNXR112545
